ZNF234 (Homo sapiens): relations recorded in Comparative Toxicogenomics Database

ZNF234 is affected by 2,3,7,8-tetrachlorodibenzodioxine [PMID 22574217]; 2-methylcholine [PMID 21179406]; 4,4'-sulfonyldiphenol [PMID 31601247]; Aflatoxin B2 alpha [PMID 30157460]; Lactic Acid [PMID 30851411]; N(alpha)-methyl-L-tryptophan [PMID 31054353]; benzo[a]pyrene [PMID 26238291, 27901495, 30157460]; benzo[e]pyrene [PMID 30157460]; bisphenol A [PMID 31601247]; cadmium atom [PMID 35301059]; copper(II) sulfate [PMID 19549813]; crotonaldehyde [PMID 20471460]; doxorubicin [PMID 29803840]; methapyrilene [PMID 30157460]; methylmercury chloride [PMID 28001369]; temozolomide [PMID 31758290]; urethane [PMID 28818685]; valproic acid [PMID 28001369].